B3GAT2: pathway-derived functional interactions
Reactome functional interaction network. Organism: Homo sapiens.

- B3GAT2 acts on [catalysis] AGRN, BCAN, BGN, CSPG4, CSPG5, DCN, GPC1, GPC2, GPC3, GPC4, GPC5, GPC6, HSPG2, NCAN, SDC1, SDC2, SDC3, SDC4, VCAN.